# KDM4C
Type: protein
Organism: Homo sapiens
Identifier: Q9H3R0
Protein name: Lysine-specific demethylase 4C

Curated causal relations that act on it:
2-oxoglutarate(2-) (small molecule) up-regulates the activity of KDM4C by chemical activation.
  Evidence (PMID 29981745): Histone lysine demethylases (KDMs) are 2-oxoglutarate-dependent dioxygenases (2-OGDDs) that regulate gene expression by altering chromatin structure.  2-OG is a central intermediate of the Krebs cycle, where it is produced by isocitrate dehydrogenase (IDH) isoenzymes 2 and 3.

EPAS1 (Endothelial PAS domain-containing protein 1) increases the expression of KDM4C by transcriptional regulation.
  Evidence (PMID 32938217; Homo sapiens): To this end, we confirm that KDM3A, KDM4B, KDM4C, KDM5B, KDM5C, and KDM62 are direct targets of HIF-1a while extent the list of known targets to KDM2A, KDM2B, KDM4D, KDM5A, and KDM6A. The results demonstrated that majority of the KDMs were similarly induced (KDM2A, KDM2B, KDM3A, KDM4B, KDM4C, KDM4D, KDM5A, KDM5B, KDM5C, KDM6B, and KDM7A) or repressed (KDM NO66 and KDM1A) by both HIF-1a and HIF-2a.

HIF1A (Hypoxia-inducible factor 1-alpha) increases the expression of KDM4C by transcriptional regulation.
  Evidence (PMID 32938217; Homo sapiens): To this end, we confirm that KDM3A, KDM4B, KDM4C, KDM5B, KDM5C, and KDM62 are direct targets of HIF-1a while extent the list of known targets to KDM2A, KDM2B, KDM4D, KDM5A, and KDM6A. The results demonstrated that majority of the KDMs were similarly induced (KDM2A, KDM2B, KDM3A, KDM4B, KDM4C, KDM4D, KDM5A, KDM5B, KDM5C, KDM6B, and KDM7A) or repressed (KDM NO66 and KDM1A) by both HIF-1a and HIF-2a.

CASP3 (Caspase-3) down-regulates the activity of KDM4C by cleavage.
  Evidence (PMID 29207681; Homo sapiens): JMJD2C as a novel substrate for caspase-3 (cysteine-aspartic acid protease-3), and cleavage of JMJD2C by caspase-3 led to inactivation of JMJD2C demethylase activity and elevation of H3K9 methylation levels.

Caspase 3 complex (complex: CASP3) down-regulates the activity of KDM4C by cleavage.
  Evidence (PMID 29207681; Homo sapiens): JMJD2C as a novel substrate for caspase-3 (cysteine-aspartic acid protease-3), and cleavage of JMJD2C by caspase-3 led to inactivation of JMJD2C demethylase activity and elevation of H3K9 methylation levels.

EIF2AK2 (Interferon-induced, double-stranded RNA-activated protein kinase) destabilizes KDM4C by phosphorylation at Ser918 (MFDDGSFsRDTFPED).
  Evidence (PMID 31888886; Homo sapiens, SW-1573 cell): In the absence of Wnt3a, protein kinase R phosphorylated KDM4C at Ser918, inducing KDM4C ubiquitination and degradation.